Organism: Homo sapiens

Regulation collected from pathway and interaction resources:
- KMT2A (Histone-lysine N-methyltransferase 2A) activates [this gene product] [HINT, SPIKE; PMID 15960974, 22174154, 15941828, 20677832]
- MEN1 (Menin) activates [this gene product] [SIGNOR; PMID 16415155]
- PRMT5 (Protein arginine N-methyltransferase 5) activates [this gene product] [InnateDB, SIGNOR; PMID 22269951]
- Signalling regulators without a cited paper, each activates [this gene product]: THPO [Wang]
- KAT6A (Histone acetyltransferase KAT6A) induces transcription of [this gene product] [ExTRI, TRRUST; PMID 22713874, 23994619]
- NFKB1 complex represses transcription of [this gene product] [ExTRI, TRRUST; PMID 18068911, 23448971]
- NFKB1+NFKB2 complex represses transcription of [this gene product] [ExTRI, TRRUST; PMID 18068911, 23448971]
- NFKB1+REL complex represses transcription of [this gene product] [ExTRI, TRRUST; PMID 18068911, 23448971]
- NFKB1+RELA complex represses transcription of [this gene product] [ExTRI, TRRUST; PMID 18068911, 23448971]
- NFKB1+RELB complex represses transcription of [this gene product] [ExTRI, TRRUST; PMID 18068911, 23448971]
- NFKB2 complex represses transcription of [this gene product] [ExTRI, TRRUST; PMID 18068911, 23448971]
- NFKB2+REL complex represses transcription of [this gene product] [ExTRI, TRRUST; PMID 18068911, 23448971]
- NFKB2+RELA complex represses transcription of [this gene product] [ExTRI, TRRUST; PMID 18068911, 23448971]
- NFKB2+RELB complex represses transcription of [this gene product] [ExTRI, TRRUST; PMID 18068911, 23448971]
- REL complex represses transcription of [this gene product] [ExTRI, TRRUST; PMID 18068911, 23448971]
- RELA complex represses transcription of [this gene product] [ExTRI, TRRUST; PMID 18068911, 23448971]
- RELA+RELB complex represses transcription of [this gene product] [ExTRI, TRRUST; PMID 18068911, 23448971]
- RELB complex represses transcription of [this gene product] [ExTRI, TRRUST; PMID 18068911, 23448971]
- REL+RELA complex represses transcription of [this gene product] [ExTRI, TRRUST; PMID 18068911, 23448971]
- REL+RELB complex represses transcription of [this gene product] [ExTRI, TRRUST; PMID 18068911, 23448971]
- SALL4 (Sal-like protein 4) induces transcription of [this gene product] [ExTRI, NTNU.Curated, Pavlidis2021, SIGNOR, TRRUST, DoRothEA confidence D; PMID 22934838, 24051379]
- TET1 (Methylcytosine dioxygenase TET1) induces transcription of [this gene product] [ExTRI, SIGNOR; PMID 23716660, 27708339]
- ASXL1 (Polycomb group protein ASXL1) represses transcription of [this gene product] [SIGNOR; PMID 22897849]
- BCOR (BCL-6 corepressor) represses transcription of [this gene product] [SIGNOR; PMID 26847029]
- CREBBP (Histone lysine acetyltransferase CREBBP) induces transcription of [this gene product] [TRRUST; PMID 16849538]
- DNMT3A (DNA (cytosine-5)-methyltransferase 3A) represses transcription of [this gene product] [SIGNOR; PMID 24280869]
- DOT1L (Histone-lysine N-methyltransferase, H3 lysine-79 specific) induces transcription of [this gene product] [SIGNOR; PMID 20854876]
- EZH2 (Histone-lysine N-methyltransferase EZH2) represses transcription of [this gene product] [SIGNOR; PMID 20565746]
- KDM6A (Lysine-specific demethylase 6A) induces transcription of [this gene product] [SIGNOR; PMID 24561908]
- KMT2A (Histone-lysine N-methyltransferase 2A) induces transcription of [this gene product] [ExTRI, IntAct, ReMap, TFe, DoRothEA confidence A; PMID 23994619]
- NFKB1 (Nuclear factor NF-kappa-B p105 subunit) represses transcription of [this gene product] [TRRUST, DoRothEA confidence D; PMID 18068911]
- NPM1 (Nucleophosmin) represses transcription of [this gene product] [SIGNOR; PMID 30205049]
- PHF1 (PHD finger protein 1) represses transcription of [this gene product] [SIGNOR; PMID 20565746]
- SETBP1 (SET-binding protein) induces transcription of [this gene product] [SIGNOR; PMID 22566606]
- SUZ12 (Polycomb protein SUZ12) regulates transcription of [this gene product] [ENCODE-proximal, TRRUST; PMID 15225548]
- TFAP2A (Transcription factor AP-2-alpha) induces transcription of [this gene product] [ExTRI, NTNU.Curated, Pavlidis2021; PMID 23660297]
- TWIST1 (Twist-related protein 1) induces transcription of [this gene product] [ExTRI, NTNU.Curated; PMID 23982216]
- hsa-miR-196b-5p targets the mRNA of [this gene product] [miRTarBase; PMID 22353710, 23894305, 26586336]
- hsa-miR-210-3p targets the mRNA of [this gene product] [miRTarBase; PMID 19782034, 31875764]
- hsa-miR-126 targets the mRNA of [this gene product] [miR2Disease, miRTarBase; PMID 18474618]
- hsa-miR-139 targets the mRNA of [this gene product] [miRTarBase; PMID 35800618]
- hsa-miR-142-3p targets the mRNA of [this gene product] [miRTarBase; PMID 24057258]
- hsa-miR-182-5p targets the mRNA of [this gene product] [miRTarBase; PMID 31906958]
- hsa-miR-186 targets the mRNA of [this gene product] [miRTarBase; PMID 31802902]
- hsa-miR-19b-3p targets the mRNA of [this gene product] [miRTarBase; PMID 31564891]
- hsa-miR-652-5p targets the mRNA of [this gene product] [miRTarBase; PMID 31740654]
- Methylation at Arg140 by PRMT5 [SIGNOR; PMID 22269951]
- Binding partners, no direction known: PBX1 [HPRD, InnateDB, SPIKE; PMID 10082572, 15161102]; PBX2 [HPRD, InnateDB, SPIKE; PMID 10082572, 16189514]; PBX3 [HPRD, InnateDB; PMID 10082572]; PLSCR1 [HPRD, SPIKE; PMID 16189514, 16713569]; RBPMS [HPRD, SPIKE; PMID 16189514, 16713569]; SMAD4 [CancerCellMap, Cui2007, HPRD, NetPath, SPIKE, Wang; PMID 11042172, 16189514]; TRIP6 [HINT, HPRD, InnateDB, IntAct, SPIKE; PMID 33961781, 16189514, 19060904, 16713569]

Intercellular roles and location: intracellular
SIGNOR pathways: Acute Myeloid Leukemia
NetPath pathways: Transforming growth factor beta (TGF-beta) receptor

Target: HOXA9
Identifier: P31269
Protein name: Homeobox protein Hox-A9